Reaction: 4-Pyridoxylbenzylamine + phosphate = N-(5-Phospho-4-pyridoxyl)benzylamine + H2O
Not balanced or not checked.

The same reaction in each source database:
- SABIO-RK: H2O + N-(5-Phospho-4-pyridoxyl)benzylamine = Phosphate + 4-Pyridoxylbenzylamine

Names: pyridoxal phosphatase
EC numbers: 3.1.3.74 (pyridoxal phosphatase)
Source identifiers: SABIO-RK 10261
MetaNetX MNXR129568
